cg1846 regulon
Corynebacterium glutamicum ATCC 13032, CoryneRegNet 7

Repressed targets (4):
Operon starting at cg1845
  - cg1844: experimental
  - cg1845: site gttgtcctctagttgacagc, experimental
Operon starting at cg1846
  - cg1846: site gctgtcaactagaggacaac, experimental
  - cg1847: experimental
